Pathway figure: Hepatic cholesterol biosynthesis through the mevalonate pathway as one of the anchor models
Paper: Analysis of systemic effects of dioxin on human health through template-and-anchor modeling. Carla M. Kumbale, et al. PLoS Comput Biol. 2025 Mar;21(3). PMC12005559, F1

Caption: The various components of the biosynthetic mevalonate pathway system are color-coded by type, as indicated. Metabolic reactions, transport steps, and the production of mRNAs and proteins are shown as solid lines, while regulatory signals, representing feedback inhibition (red) and modulation of enzyme activity [15], are given as dotted lines; mRNAs whose transcription is affected by dioxin, are indicated by boxes outlined in red. The key transcription factor SREBP binds to sterol regulatory elements (SREs) in the promoter regions of its target genes. It controls the activity of mevalonate pathway via these target genes, among which HMG CoA (3-hydroxy-3-methyl-glutaryl-coenzyme A) reductase is considered the rate-limiting step of the pathway, even though control of the pathway is distributed. Adapted from [13]
